Organisms with evidence: Oryza sativa, Lithospermum erythrorhizon, Saccharomyces cerevisiae
Source: PlantCyc 17.0

Reaction steps:
1. octanoate + ATP + coenzyme A => octanoyl-CoA + AMP + pyrophosphate (EC 6.2.1.2, 6.2.1.3)
   enzyme: short chain fatty acid CoA ligase [Oryza sativa], encoded by FACL
2. octanoyl-CoA + dioxygen => (2E)-oct-2-enoyl-CoA + hydrogen peroxide (EC 1.3.3.6)
   no enzyme is linked to this step in the database
3. (2E)-oct-2-enoyl-CoA + H2O => (R)-3-hydroxyoctanoyl-CoA (EC 4.2.1.119)
   no enzyme is linked to this step in the database
4. (R)-3-hydroxyoctanoyl-CoA + NAD+ => 3-oxooctanoyl-CoA + NADH + H+ (EC 1.1.1)
   no enzyme is linked to this step in the database
5. 4-coumarate + coenzyme A + ATP => (E)-4-coumaroyl-CoA + AMP + pyrophosphate (EC 6.2.1.12)
   enzyme: 4-coumarate coenzyme A ligase [Lithospermum erythrorhizon], encoded by LE4CL-1; activated by Mg2+ (allosteric); evidence: PMID 8564301, 12232327. Note: 4-coumarate coenzyme A ligase (4CL) is the first enzyme involved in the conversion of 4-coumarate to 4-hydroxybenzoate, an important intermediate in the biosynthesis of quinones, general phenylpropanoid biosynthesis, and lignin biosynthesis. Two near full-length cDNAs (LE4CL-1, LE4CL-2), which encode 4-coumarate coenzyme A ligase (4CL), were cloned from a library of Lithospermum erythrorhizon. Genomic southern blot experiments suggested that there are probably three copies of LE4CL-1, whose transcription level was higher than that of LE4CL-2, in the Lithospermum erythrorhizon genome. The enzyme activity was demonstrated in cell free extracts, and was dependent on ATP, Mg2+, and coenzyme A.
   enzyme: 4-coumarate coenzyme A ligase [Arabidopsis thaliana], encoded by 4CL5 (AT3G21230)
   enzyme: 4-Coumarate:coenzyme A ligase [Sorghum bicolor], encoded by Sb04g005210.1; evidence: PMID 22313236. Note: 4-coumarate:CoA ligase (4CL) catalyzes the formation of 4-coumaroyl CoA, a precursor of monolignols. Phylogenetic analysis of the sorghum genome revealed 24 4CL(-like) proteins, five of which cluster with bona fide 4CLs from other species. Using a map-based cloning approach and analysis of two independent mutant alleles, the sorghum brown midrib2 (bmr2) locus was shown to encode 4CL. In vitro enzyme assays indicated that its preferred substrate is 4-coumarate. Missense mutations in the two bmr2 alleles result in loss of 4CL activity, probably as a result of improper folding as indicated by molecular modeling. Bmr2 is the most highly expressed 4CL in sorghum stems, leaves and roots, both at the seedling stage and in pre-flowering plants, but the products of several paralogs also display 4CL activity and compensate for some of the lost activity. The contribution of the paralogs varies between developmental stages and tissues. Gene expression assays indicated that Bmr2 is under auto-regulatory control, as reduced 4CL activity results in over-expression of the defective gene. Several 4CL paralogs are also up-regulated in response to the mutation.
   enzyme: 4-coumarate--CoA ligase [Oryza sativa], encoded by LOC_Os02g08100.1 (LOC_Os02g08100); evidence: PMID 21807887. Note: 4-Coumarate:coenzyme A ligase (4CL; EC 6.2.1.12) is a key enzyme in the phenylpropanoid metabolic pathways for monolignol and flavonoid biosynthesis. Its function is not completely understood in monocotyledons, which display a different monolignol composition and phenylpropanoid profile. In this study, five members of the 4CL gene family in the rice (Oryza sativa) genome were cloned and analyzed. Suppression of the expression of one of them, Os4CL3, resulted in significant lignin reduction, shorter plant growth, and other morphological changes. The 4CL-suppressed transgenics also displayed decreased panicle fertility, which may be attributed to abnormal anther development as a result of disrupted lignin synthesis. This study demonstrates that the rice 4CLs exhibit different in vitro catalytic properties from those in dicots and that 4CL-mediated metabolism in vivo may play important roles in regulating a broad range of biological events over the course of rice growth and development.
   enzyme: 4-coumarate--CoA ligase [Petroselinum crispum], encoded by 4CL2; evidence: PMID 921295, 3169018, 23644174. Note: There are two 4-coumarate:CoA ligase (4CL) isoenzymes in parsley (Petroselinum crispum, enoded by the 4CL1 and 4CL2 genes. The enzymes are specific for cinnamate and its ring-substituted derivatives. Similar activity has been observed with 4-coumarate and ferulate. The enzymes activity increases greatly upon irradiation of the cells. Near full-length cDNAs corresponding to the two genes have been sequenced and their primary structures were deduced. In order to purify the enzymes, RNA isolated from elicitor-treated cells was translated in vitro, and the products were immunoprecipitated with 4CL-specific antiserum and separated by two-dimensional polyacrylamide-gel electrophoresis. The two isoenzymes, which are nearly identical in their primary structures, are indistinguishable with regard to substrate specificity. The 4CL2 gene has been cloned and expressed in Escherichia coli for multiple projects aimed at the recombinant production of flavonoids [PMID 17468269, 23644174].
   enzyme: 4-coumarate:coenzyme A ligase [Pinus massoniana], encoded by 4CL1. Note: The coumarate:coenzyme A ligase 1 gene, isolated from Pinus massoniana Lamb (Pm4CL1), was functionally characterized using transgenic tobacco (Nicotiana tabacum L.) as a model plant. Results revealed that 4CL1 enzyme activity and lignin content in most antisense Pm4CL1 transgenic tobacco lines were decreased as compared to wild-type. In contrast, in the sense Pm4CL1 transgenic tobacco lines, average 4CL1 enzyme activity and lignin content were increased. These results support the participation of Pm4CL1 in lignin biosynthesis in P. massoniana.
   enzyme: 4-coumarate-CoA ligase [Arabidopsis thaliana], encoded by 4CL1 (AT1G51680), 4CL2 (AT3G21240), 4CL3 (AT1G65060); evidence: PMID 10417722. Note: 4-coumarate coenzyme A ligase is encoded by a gene family of three members, 4CL1, 4CL2 and 4CL3. The 4CL1, 4CL2 and 4CL3 proteins were expressed in E. coli where they were shown to have different substrate specificities. 4CL1 has higher substrate specificity for 4-coumarate and caffeate than ferulate. 4CL2 has higher specificity for caffeate than coumarate, and ferulate is not a substrate of 4CL2. 4CL3 has higher specificity for 4-coumarate than caffeate and ferulate. All three proteins are also able to convert cinnamate, albeit with low efficiency, and none would convert sinapate.
   enzyme: 4-coumarate coenzyme A ligase [Arabidopsis thaliana], encoded by 4CL1 (AT1G51680); evidence: PMID 10417722. Note: 4-coumarate coenzyme A ligase is encoded by a gene family of three members, 4CL1, 4CL2 and 4CL3. The 4CL1, 4CL2 and 4CL3 proteins were expressed in E. coli where they were shown to have different substrate specificities. 4CL1 has higher substrate specificity for 4-coumarate and caffeate than ferulate. 4CL2 has higher specificity for caffeate than coumarate, and ferulate is not a substrate of 4CL2. 4CL3 has higher specificity for 4-coumarate than caffeate and ferulate. All three proteins are also able to convert cinnamate, albeit with low efficiency, and none would convert sinapate.
   enzyme: 4-Coumarate:coenzyme A ligase [Panicum virgatum], encoded by Pavirv00037939m; evidence: PMID 21790609. Note: 4-Coumarate:coenzyme A ligase (4CL) is one of the key enzymes involved in the monolignol biosynthethic pathway. Two homologous 4CL genes, Pv4CL1 and Pv4CL2, were identified in switchgrass (Panicum virgatum) through phylogenetic analysis. Gene expression patterns and enzymatic activity assays suggested that Pv4CL1 is involved in monolignol biosynthesis. Stable transgenic plants were obtained with Pv4CL1 down-regulated. RNA interference of Pv4CL1 reduced extractable 4CL activity by 80%, leading to a reduction in lignin content with decreased guaiacyl unit composition. Altered lignification patterns in the stems of RNAi transgenic plants were observed with phloroglucinol-HCl staining. The transgenic plants also had uncompromised biomass yields. The results supports that Pv4CL1, but not Pv4CL2, is the key 4CL isozyme involved in lignin biosynthesis.
   enzyme: 4-coumarate coenzyme A ligase [Lithospermum erythrorhizon], gene not recorded
   enzyme: 4-coumarate:CoA ligase [Hypericum calycinum], encoded by CNL; activated by K+, Mg2+; located in peroxisome; evidence: PMID 22992510. Note: CNL has cinnamate:CoA ligase activity based on in vitro assays. Though CNL can act on a number of substrates, the level of activity is substantially reduced when compounds other than trans-cinnamate are used in the assay. For example, CoA ligase activity is drops by almost 80% when 4-coumarate is used as the substrate. Transcripts of CNL are up-regulated following treatment with a yeast elicitor and prior to production of the hyperxanthone E phytoalexin suggesting that this enzyme helps to shunt trans-cinnamate towards benzenoid compound biosynthesis, such as hyperxanthone E biosynthesis, and away from phenylpropanoid biosynthesis. The activity of this enzyme depends on Mg2+ and K+. Optimal concentrations for these cations are 2.5 and 100 mM, respectively.
   enzyme: 4-coumarate:CoA ligase [Petunia x hybrida], encoded by CNL; located in peroxisome; evidence: PMID 22649270, 22771854. Note: CNL (CiNnamate:CoA Ligase),also known as AAE (Acyl Activating Enzyme), is believed to perform the first committed step in a benzenoid biosynthetic route in Petunia x hybrida [PMID 22771854, 22649270]. Recombinant His-tagged CNL affinity-purified from E.coli showed activity with 4-coumarate, trans-caffeate, and trans-cinnamate in vitro. But, it had the highest affinity for and highest catalytic activity with trans-cinnamate suggesting that this is the preferred endogenous substrate for this enzyme. CNL/AAE did not show any activity with ferulic acid, benzoic acid, or short, medium, or long-chain fatty acids. Its cinnamate:CoA ligase activity was further supported through experiments performed using a chemically refolded recombinant preparation of CNL derived from a cDNA that gives rise to a shorter protein. Several additional types of evidence support the identity of CNL/AAE as a trans-cinnamate:CoA ligase. First, changes in AAE transcripts levels seem to match those observed for other enzymes participating in the floral volatile benzenoid/phenylpropanoid biosynthetic pathway and CNL/AAE transcripts are similarly expressed at a notably higher level in petal limb tissue. Second, RNAi-based analyses reveal that knocking down CNL/AAE transcript levels compromise the ability of the plants to produce benzenoid compounds downstream of benzoyl-CoA such as phenylethylbenzoate and benzylbenzoate. Finally, CNL/AAE localizes to the peroxisome consistent with the localization of another enzyme in this pathway [PMID 22649270, 22771854, 19659733].
6. (E)-4-coumaroyl-CoA + 3-oxooctanoyl-CoA + H2O => 1-(4-hydroxyphenyl)-1-decene-3,5-dione + coenzyme A + CO2 (EC 2.3.1)
   enzyme: curcuminoid synthase [Oryza sativa], encoded by CUS

Genes (11): FACL, LE4CL-1, 4CL5, Sb04g005210, LOC_Os02g08100.1, 4CL2, 4CL1, Pavirv00037939m, 4CL3, CNL, CUS

Pathway name: 6-gingerol analog biosynthesis (engineered)

Identifier: PWY-6920
Pathway class: Secondary Metabolite Biosynthesis
References: PMID 20836112, 16890967, 20836122

Summary:
Ginger (Zingiber officinale) and turmeric (Curcuma longa) both belong to the ginger family (Zingiberaceae). They accumulate bioactive compounds in their rhizomes, gingerols in ginger and curcuminoids in turmeric [PMID 16890967]. Gingerols such as 6-gingerol, 6-dehydrogingerdione and 6-shogaol are known to have enormous human health beneficial effects, most notably anticancer. Gingerol biosynthesis is thus a highly desired target for bioengineer. However, the biosynthesis pathway of gingerols in planta is not fully understood [PMID 20836122, 16890967]. Recently, a combinatory pathway was successfully constructed and expressed in E. coli [PMID 20836122]. The system was composed of: 1) A short chain fatty acid CoA ligase from rice that efficiently converted octanoate, supplied in the medium, to octanoyl-CoA. 2) A portion of the beta oxidation pathway from yeast that included Pox1p (acyl-CoA oxidase) and Fox2p (bifunctional with 2-enoyl-CoA hydratase and 3S-hydroxyacyl-CoA dehydrogenase activities). This beta oxidation system converted octanoyl-CoA to its corresponding 3-oxoacyl-CoA, 3-oxooctanoyl-CoA. The yeast enzymes were chosen because of the bi-functional enzyme encoded by Fox2p so that only two enzymes, instead of three, are needed in the overall conversion. 3-oxoacyl-CoA thiolase was not over-expressed in this system so that over-produced 3-oxooctanoyl-CoA was not further metabolized via the rest of beta oxidation pathway. 3) A 4-coumarate CoA ligase from Lithospermum erythrorhizon that converted p-coumarate to p-coumaroyl-CoA. 4) And finally, a curcuminoid synthase (CUS) from rice that can effectively condense p-coumaroyl-CoA with 3-oxooctanoyl-CoA to form p-coumaroylhexanoylmethane, an analog of 6-dehydrogingerdione and 6-gingerol. The physiological role of the rice CUS in rice plants is unclear. Rice does not produce gingerols nor curcuminoids. Although several CUS have been identified from the curcuminoid-producing plant Curcuma longa [PMID 19622354, 19258320], it is not clear whether they have the same enzyme activity as the rice CUS in forming gingerol analogs. Gingerol synthase has not yet been identified in ginger [PMID 16890967]. The highest yield of p-coumaroylhexanoylmethane in the E. coli expression system was 84 mg/L.
